Pathway figure: Comparative computational study to augment UbiA prenyltransferases inherent in purple photosynthetic bacteria cultured from mangrove microbial mats in Qatar for coenzyme Q10 biosynthesis.
Paper: Comparative computational study to augment UbiA prenyltransferases inherent in purple photosynthetic bacteria cultured from mangrove microbial mats in Qatar for coenzyme Q10 biosynthesis. Drishya M. George, et al. Biotechnol Rep (Amst). 2022 Dec;36:e00775. PMC9672418, F1

Caption: . Biosynthetic pathway of CoQ10synthesis in the purple non-sulfur bacteria, R. sphaeroides, adapted from Li et al. .
